Relations of Homo sapiens TEKT4P2 in Comparative Toxicogenomics Database, through Pathway Commons

TEKT4P2 is affected by Copper [PMID 20971185]; Lactic Acid [PMID 30851411]; N,N-diethyl-m-toluamide [PMID 28991164]; aflatoxin B1 [PMID 30157460]; all-trans-retinoic acid [PMID 33167477]; aristolochic acid A [PMID 33212167]; cadmium atom [PMID 35301059]; copper(II) sulfate [PMID 19549813]; doxorubicin [PMID 29803840]; fipronil [PMID 28991164]; formaldehyde [PMID 23649840]; valproic acid [PMID 29154799].